Causal activity model. Organism: Mus musculus.

1. activity of Ext1 [PMID 28445472]
   is causally upstream of or within BMP signaling pathway [PMID 28445472]

2. activity of Ext1 [PMID 28445472]
   is causally upstream of or within cellular component organization [PMID 28445472] (phenotypic alteration of cells at the chondro-perichondrial boundary)

3. activity of Ext1 [PMID 28445472]
   is causally upstream of or within gene expression [PMID 28445472] (ectopic expression of major cartilage matrix genes -collagen 2 and collagen X)

4. activity of Ext1 [PMID 28445472]
   is causally upstream of or within cranial skeletal system development [PMID 28445472] (Cranial base defects; osteochondromas developed in the cranial base of mutant Ext1f/f;Col2-CreER or Ext1f/f;AggrecanCreER mouse models of HME along the synchondrosis growth plates)

Gene products: Ext1

Model: Ext1 mouse PMID:28445472